Regulated entity: CREB1
Type: protein
Organism: Homo sapiens
Identifier: P16220
Protein name: Cyclic AMP-responsive element-binding protein 1

Curated causal relations that act on it:
- CREBBP (Histone lysine acetyltransferase CREBBP) up-regulates CREB1 by binding.
  Evidence (PMID 9829964; Homo sapiens): When overexpressed in serum-stimulated cells, akt/pkb potently induced ser-133 phosphorylation of creb and promoted recruitment of cbp.
- CRTC2 (CREB-regulated transcription coactivator 2) up-regulates the activity of CREB1 by binding.
  Evidence (PMID 26652733; Homo sapiens): The cAMP-response element-binding protein (CREB)-regulated transcription coactivator 2 (CRTC2) is a coactivator known to be specific to CREB and plays a central role in the glucagon-mediated activation of gluconeogenesis in the early phase of fasting
- HNF1B (Hepatocyte nuclear factor 1-beta) up-regulates the activity of CREB1 by binding.
  Evidence (PMID 9671480; Homo sapiens, HEK-293 cell; 2): The mammalian two-hybrid system showed that the region aa 393 to 476 of LFB3 is involved in the interaction with CREB or ATF1. The importance of this region for mediating cAMP induction was confirmed in transient transfection assays.
- SMAD2 (SMAD family member 2) up-regulates CREB1 by binding; acting in SMAD2/SMAD4.
  Evidence (PMID 9689110; Homo sapiens): We demonstrate that human smad2 and smad4, two essential smad proteins involved in mediating tgf-beta transcriptional responses in endothelial and other cell types, can functionally interact with the transcriptional coactivator creb binding protein (cbp). This interaction is specific in that it requires ligand (tgf-beta) activation and is mediated by the transcriptional activation domains of the smad proteins.
- AKT (protein family: AKT1, AKT2, AKT3) up-regulates the activity of CREB1 by phosphorylation at Ser119 (EILSRRPsYRKILND).
  Evidence (PMID 9829964; Homo sapiens): The nuclear factor CREB stimulates the expression of cellular genes following its protein kinase A-mediated phosphorylation at Ser-133. Ser-133 phosphorylation, in turn, activates target gene expression by promoting recruitment of the co-activator CBP.  When overexpressed in serum-stimulated cells, Akt/PKB potently induced Ser-133 phosphorylation of CREB and promoted recruitment of CBP.
  Evidence (PMID 9829964; Homo sapiens, HEK-293 cell): When overexpressed in serum-stimulated cells, Akt/PKB potently induced Ser-133 phosphorylation of CREB and promoted recruitment of CBP. Correspondingly, Akt/PKB stimulated target gene expression via CREB in a phospho(Ser-133)-dependent manner.
- AKT1 (RAC-alpha serine/threonine-protein kinase) up-regulates the activity of CREB1 by phosphorylation at Ser119 (EILSRRPsYRKILND).
  Evidence (PMID 9829964; Homo sapiens, HEK-293 cell): When overexpressed in serum-stimulated cells, Akt/PKB potently induced Ser-133 phosphorylation of CREB and promoted recruitment of CBP. Correspondingly, Akt/PKB stimulated target gene expression via CREB in a phospho(Ser-133)-dependent manner.
- AKT2 (RAC-beta serine/threonine-protein kinase) up-regulates CREB1 by phosphorylation at Ser119 (EILSRRPsYRKILND).
  Evidence (PMID 9829964; Homo sapiens): Creb is a nuclear target for activation via the growth factor-dependent ser/thr kinase akt/pkb. When overexpressed in serum-stimulated cells, akt/pkb potently induced ser-133 phosphorylation of creb and promoted recruitment of cbp.
- AKT3 (RAC-gamma serine/threonine-protein kinase) up-regulates CREB1 by phosphorylation at Ser119 (EILSRRPsYRKILND).
  Evidence (PMID 9829964; Homo sapiens): When overexpressed in serum-stimulated cells, akt/pkb potently induced ser-133 phosphorylation of creb and promoted recruitment of cbp.
- CAMK4 (Calcium/calmodulin-dependent protein kinase type IV) up-regulates CREB1 by phosphorylation at Ser119 (EILSRRPsYRKILND).
  Evidence (PMID 17389598; Homo sapiens): Pka, ca2+-calmodulin-dependent kinase iv (camkiv), msk, p70s6k and rsk phosphorylate creb.
- CAMK4 (Calcium/calmodulin-dependent protein kinase type IV) up-regulates the activity of CREB1 by phosphorylation at Ser119 (EILSRRPsYRKILND).
  Evidence (PMID 12835716; Homo sapiens, leukemia cell): Pka, ca2+-calmodulin-dependent kinase iv (camkiv), msk, p70s6k and rsk phosphorylate creb. All these kinases target CREB on S133 to activate CREB.
- CDK5 (Cyclin-dependent kinase 5) up-regulates the activity of CREB1 by phosphorylation.
  Evidence (PMID 29742423; Homo sapiens): CDK5 Activates the Self-Renewal Regulator CREB1 in GSCs. Our data indicate that CDK5, which has previously been shown to activate CREB1 through cAMP and PKA in dopamine neurons present in the ventral tegmental area, can directly bind with and phosphorylate CREB1 in a PKA and cAMP independent manner, at least in GSCs.
- CSNK1A1 (Casein kinase I isoform alpha) up-regulates CREB1 by phosphorylation at Ser94 (QISTIAEsEDSQESV), Ser100 (ESEDSQEsVDSVTDS).
  Evidence (PMID 9931297; Homo sapiens): Ser108, ser111 and ser114, located in a region matching the consensus sequence for the casein kinase ii target, were required.These results strongly suggest that the casein kinase ii target region is involved in cell cycle-regulated phosphorylation of the creb protein and also in transcriptional enhancement.
- CSNK1A1 (Casein kinase I isoform alpha) up-regulates the activity of CREB1 by phosphorylation at Ser97 (TIAESEDsQESVDSV).
  Evidence (PMID 9931297; Homo sapiens): Ser108, ser111 and ser114, located in a region matching the consensus sequence for the casein kinase ii target, were required.These results strongly suggest that the casein kinase ii target region is involved in cell cycle-regulated phosphorylation of the creb protein and also in transcriptional enhancement.
- DYRK1A (Dual specificity tyrosine-phosphorylation-regulated kinase 1A) up-regulates the activity of CREB1 by phosphorylation.
  Evidence (PMID 22110360; Homo sapiens): Regarding to the functional role of Dyrk1A, active Dyrk1A phosphorylates the transcription factor cAMP response element -binding protein (CREB), which subsequently leads to the stimulation of cAMP response element-mediated gene transcription during neuronal differentiation ( ).
- GSK3B (Glycogen synthase kinase-3 beta) up-regulates the activity of CREB1 by phosphorylation at Ser129 (QKRREILsRRPSYRK).
  Evidence (PMID 12162494; Rattus norvegicus): GSK-3 can phosphorylate CREB at S129 Transactivation of CREB is significantly reduced (p ≤ 0.05) by 86% for the S129A mutant
- HIPK2 (Homeodomain-interacting protein kinase 2) up-regulates CREB1 by phosphorylation at Ser257 (PGVVMASsPALPTQP).
  Evidence (PMID 20573984; Homo sapiens): Ere we found that homeodomain-interacting protein kinase 2 (hipk2), a dna-damage responsive nuclear kinase, is a new creb kinase for phosphorylation at ser-271 but not ser-133, and activates creb transactivation function
- MAPKAPK2 (MAP kinase-activated protein kinase 2) up-regulates the activity of CREB1 by phosphorylation at Ser119 (EILSRRPsYRKILND).
  Evidence (PMID 20626350; Homo sapiens): Neverthless, some transcription factors, such as e47, er81, srf and creb are also phosphorylated by mk2.
  Evidence (PMID 8887554; Homo sapiens): We show that mapkap kinase-2 phosphorylates creb at ser133 in vitro.
- MAPKAPK2 (MAP kinase-activated protein kinase 2) up-regulates CREB1 by phosphorylation at Ser119 (EILSRRPsYRKILND).
  Evidence (PMID 17389598; Homo sapiens): Neverthless, some transcription factors, such as e47, er81, srf and creb are also phosphorylated by mk2.
- PKA (protein family: PRKACA, PRKACG, PRKACB) up-regulates the activity of CREB1 by phosphorylation at Ser119 (EILSRRPsYRKILND).
  Evidence (PMID 8386317; Homo sapiens): CREB is phosphorylated on Ser133 by PKA (protein kinase A), promoting the recruitment of the co-activator proteins CBP (CREB-binding protein) and p300; this has been proposed to increase the transcription of CREB-dependent genes.
- PRKACA (cAMP-dependent protein kinase catalytic subunit alpha) up-regulates the activity of CREB1 by phosphorylation at Ser119 (EILSRRPsYRKILND).
  Evidence (PMID 8336722; Rattus norvegicus, PC-12 cell): The degree of CREB phosphorylation, assessed with antiserum specific for CREB phosphorylated at Ser-133, correlated with the amount of PKA liberated. The time course of phosphorylation closely paralleled the nuclear entry of the catalytic subun
  Evidence (PMID 15568017; Mus musculus, embryonic cell line): Using a combination of in vitro explant assays, mutant analysis and gene delivery into mouse embryos cultured ex vivo, we demonstrate that adenylyl cyclase signalling via PKA and its target transcription factor CREB are required for WNT-directed myogenic gene expression.
  Evidence (PMID 21902831; Homo sapiens, skeletal muscle): Phosphorylation of CREB by PKA allows it to initiate the transcription of genes that contain a CRE element, two of which are PAX3 and MYF5.
  Evidence (PMID 15568017; Mus musculus, myotome): We demonstrate that adenylyl cyclase signalling via PKA and its target transcription factor CREB are required for Wnt-directed myogenic gene expression.
- RPS6K (protein family: RPS6KA5, RPS6KA4, RPS6KA3, RPS6KA2, RPS6KA1) up-regulates the activity of CREB1 by phosphorylation at Ser119 (EILSRRPsYRKILND).
  Evidence (PMID 10558990; Homo sapiens, neuron): The rsks phosphorylate the trascription factor creb at serine 133 to promote cell survival.
- RPS6KA1 (Ribosomal protein S6 kinase alpha-1) up-regulates the activity of CREB1 by phosphorylation at Ser119 (EILSRRPsYRKILND).
  Evidence (PMID 10558990; Homo sapiens): The rsks phosphorylate the trascription factor creb at serine 133 to promote cell survival.
- RPS6KA3 (Ribosomal protein S6 kinase alpha-3) up-regulates the activity of CREB1 by phosphorylation at Ser119 (EILSRRPsYRKILND).
  Evidence (PMID 8688081; Homo sapiens): MAPK activates CREB kinase, which in turn phosphorylates and activates CREB. Purification, sequencing, and biochemical characterization of CREB kinase revealed that it is identical to a member of the pp90(RSK) family, RSK2. RSK2 was shown to mediate growth factor induction of CREB serine-133 phosphorylation both in vitro and in vivo. These findings identify a cellular function for RSK2 and define a mechanism whereby growth factor signals mediated by RAS and MAPK are transmitted to the nucleus to activate gene expression
- RPS6KA4 (Ribosomal protein S6 kinase alpha-4) up-regulates CREB1 by phosphorylation at Ser119 (EILSRRPsYRKILND).
  Evidence (PMID 17668895; Homo sapiens, T-lymphocyte): Msk1 and msk2 directly phosphorilate and activete transcription factors such as creb1, atf1 msk was the kinase responsible for phosphorylation of the transcription factor creb in response to tcr stimulation.
- RPS6KA5 (Ribosomal protein S6 kinase alpha-5) up-regulates CREB1 by phosphorylation at Ser119 (EILSRRPsYRKILND).
  Evidence (PMID 9687510; Homo sapiens, HeLa cell): Msk1 is localized in the nucleus of unstimulated or stimulated cells, and phosphorylates creb at ser133_ .MSK1 Is activated in vitro by mapk2/erk2 or sapk2/p38. Endogenous msk1 is activated in 293 cells by either growth factor/phorbol ester stimulation, or by exposure to uv radiation, and oxidative and chemical stres msk was the kinase responsible for phosphorylation of the transcription factor creb in response to tcr stimulation. Pka, ca2+-calmodulin-dependent kinase iv (camkiv), msk, p70s6k and rsk phosphorylate creb.
- TSSK4 (Testis-specific serine/threonine-protein kinase 4) up-regulates CREB1 by phosphorylation at Ser119 (EILSRRPsYRKILND).
  Evidence (PMID 15964553; Homo sapiens, HEK-293 cell): Tssk5, a novel member of the testis-specific serine/threonine kinase family, phosphorylates creb at ser-133, and stimulates the cre/creb responsive pathway.
- MECP2 (Methyl-CpG-binding protein 2) increases the expression of CREB1 by post transcriptional regulation.
  Evidence (PMID 18511691; Mus musculus, hypothalamus): Interestingly, Creb1 was one of the activated MeCP2 targets that we validated by quantitative real-time RT-PCR (Fig. 1C), and using ChIP analysis we found that in vivo MeCP2 binds to the promoter region of Creb1, with significantly enhanced binding in MECP2-Tg samples compared to WT (p < 0.05)   In addition, Sst and CREB1 protein levels were increased in MECP2-Tg hypothalami compared to WT, indicating that MeCP2 indeed enhances expression of Sst and Creb1
- N (Nucleoprotein, Severe acute respiratory syndrome-related coronavirus) increases the expression of CREB1 by transcriptional regulation.
  Evidence (PMID 14623261; in vitro): The transcription factors c-Fos, FosB, CREB-1, and ATF2 were all activated by the addition of SARS-CoV N protein to the sample well
- GNAO1 (Guanine nucleotide-binding protein G(o) subunit alpha) down-regulates CREB1 (indirect).
  Evidence (PMID 39580518; Homo sapiens, GSC cell line): These data demonstrate that GNAO1 overexpression decreases CREB protein expression
- PTEN (Phosphatidylinositol 3,4,5-trisphosphate 3-phosphatase and dual-specificity protein phosphatase PTEN) down-regulates the activity of CREB1 by dephosphorylation at Ser119 (EILSRRPsYRKILND).
  Evidence (PMID 21385900; Mus musculus, MEF cell): Our study demonstrates that PTEN can dephosphorylate CREB at Ser133 and that PTEN protein phosphatase activity is required for CREB dephosphoryation. Moreover, we use both in vitro and in vivo experiments to show PTEN can dephosphorylate CREB in a phosphatase-dependent manner, suggesting that CREB is a substrate of PTEN nuclear phosphatase. Loss of Pten results in an elevated RNA level of multiple CREB transcriptional targets and increased cell proliferation, which can be reversed by a nonphosphorylatable CREB mutant or knockdown of CREB. These data reveal a mechanism for PTEN modulation of CREB-mediated gene transcription and cell growth.
- ATM (Serine-protein kinase ATM) down-regulates the activity of CREB1 by phosphorylation at Ser97 (TIAESEDsQESVDSV).
  Evidence (PMID 15073328; Homo sapiens): Individual ala substitutions at thr-100, ser-111, or ser-121 inhibited atm-catalyzed phosphate incorporationatm phosphorylated creb in vitro and in vivophosphorylation of creb correlated with a decrease in creb transactivation potential and reduced interaction between creb and its transcriptional coactivator, creb-binding protein (cbp)
- ATM (Serine-protein kinase ATM) down-regulates CREB1 by phosphorylation at Thr100 (LKRLFSGtQISTIAE), Ser107 (SVDSVTDsQKRREIL).
  Evidence (PMID 15073328; Homo sapiens): Individual ala substitutions at thr-100, ser-111, or ser-121 inhibited atm-catalyzed phosphate incorporationatm phosphorylated creb in vitro and in vivo in response to ionizing radiation (ir) and h(2)o(2) on a stress-inducible domain. Ir-induced phosphorylation of creb correlated with a decrease in creb transactivation potential and reduced interaction between creb and its transcriptional coactivator, creb-binding protein (cbp)
  Evidence (PMID 15073328; Homo sapiens): Atm phosphorylated creb in vitro and in vivo in response to ionizing radiation (ir) and h(2)o(2) on a stress-inducible domain. Ir-induced phosphorylation of creb correlated with a decrease in creb transactivation potential and reduced interaction between creb and its transcriptional coactivator, creb-binding protein (cbp). A creb mutant containing ala substitutions at atm phosphorylation sites displayed enhanced transactivation potential,
- ATR (Serine/threonine-protein kinase ATR) down-regulates CREB1 by phosphorylation at Ser107 (SVDSVTDsQKRREIL).
  Evidence (PMID 15073328; Homo sapiens): Atm phosphorylated creb in vitro and in vivo in response to ionizing radiation (ir) and h(2)o(2) on a stress-inducible domain. Ir-induced phosphorylation of creb correlated with a decrease in creb transactivation potential and reduced interaction between creb and its transcriptional coactivator, creb-binding protein (cbp). A creb mutant containing ala substitutions at atm phosphorylation sites displayed enhanced transactivation potentialit is, therefore, likely that atm and atr regulate creb phosphorylation collectively in response to stress stimuli.
- CAMK2A (Calcium/calmodulin-dependent protein kinase type II subunit alpha) down-regulates CREB1 by phosphorylation at Ser142 (RKILNDLsSDAPGVP).
  Evidence (PMID 9668047; Homo sapiens): Phosphorylation of creb1 at ser142 and ser143 is selectively activated by ca(2+) influx;phosphorylation of ser142 and ser143, disrupts the interaction of creb with its cofactor cbp. Phosphorylation of serine 142 in creb by camkii leads to dissociation of the creb dimer.
  Evidence (PMID 11013247; Homo sapiens): Phosphorylation of creb1 at ser142 and ser143 is selectively activated by ca(2+) influx;phosphorylation of ser142 and ser143, disrupts the interaction of creb with its cofactor cbp. Phosphorylation of serine 142 in creb by camkii leads to dissociation of the creb dimer.
  Evidence (PMID 11970864; Homo sapiens, neuron): Phosphorylation of creb1 at ser142 and ser143 is selectively activated by ca(2+) influx;phosphorylation of ser142 and ser143, disrupts the interaction of creb with its cofactor cbp. Phosphorylation of serine 142 in creb by camkii leads to dissociation of the creb dimer.
- PRKG1 (cGMP-dependent protein kinase 1) acts, with unknown effect, on CREB1 by phosphorylation at Ser119 (EILSRRPsYRKILND).
  Evidence (PMID 11175347; in vitro): G-kinase phosphorylated GST-CREB, albeit less efficiently than A-kinase, but GST was not phosphorylated by either kinase (Figure 5a). GST-CREB purified from bacteria was similarly phosphorylated by G-kinase, whereas GST-CREB containing a serine 133 to alanine mutation was not (Figure 5b). These results demonstrate that G-kinase can directly phosphorylate CREB on serine 133.